Organism: Yersinia pseudotuberculosis serotype O:3 (strain YPIII)

Sub-pathway: 2-dehydro-3-deoxy-D-gluconate from pectin
Step 4 of 5: 4-deoxy-L-threo-5-hexosulose-uronate ketol-isomerase, gene kduI (YPK_1804), UniProt B1JJ01, EC 5.3.1.17
  5-dehydro-4-deoxy-D-glucuronate = 3-deoxy-D-glycero-2,5-hexodiulosonate [RHEA:23896]
  Cofactors: Zn(2+)
  Function: Catalyzes the isomerization of 5-dehydro-4-deoxy-D-glucuronate to 3-deoxy-D-glycero-2,5-hexodiulosonate.
  Evidence for the pathway: by sequence model

Pathway: pectin degradation (glycan metabolism) in Yersinia pseudotuberculosis serotype O:3 (strain YPIII).
